Reaction: a reduced ferredoxin [iron-sulfur] cluster + 11-deoxycortisol + O2 = an oxidized ferredoxin [iron-sulfur] cluster + cortisol + H2O
Not balanced or not checked.
Compounds:
- a reduced ferredoxin [iron-sulfur] cluster (MNXM169; metacycM:Reduced-ferredoxins), Fe2S2*8, charge 1, SMILES [*][*][Fe+2]1([*][*])[S-2][Fe+3]([*][*])([*][*])[S-2]1
- 11-deoxycortisol (MNXM728289; chebi:28324), C21H30O4, charge 0, SMILES C[C@]12CCC(=O)C=C1CC[C@@H]1[C@@H]2CC[C@@]2(C)[C@H]1CC[C@]2(O)C(=O)CO
- O2 (MNXM735438; chebi:15379), O2, charge 0, SMILES O=O
- an oxidized ferredoxin [iron-sulfur] cluster (MNXM178; metacycM:Oxidized-ferredoxins), Fe2S2*8, charge 2, SMILES [*][*][Fe+3]1([*][*])[S-2][Fe+3]([*][*])([*][*])[S-2]1
- cortisol (MNXM730404; chebi:17650), C21H30O5, charge 0, SMILES C[C@]12CCC(=O)C=C1CC[C@@H]1[C@@H]2[C@@H](O)C[C@@]2(C)[C@H]1CC[C@]2(O)C(=O)CO
- H2O (WATER; mnx:WATER), H2O, charge 0, SMILES [H]O[H]

The same reaction in each source database:
- ModelSEED: O2 + 2 H+ + Cortodoxone + Reducedferredoxin = H2O + Cortisol + Oxidizedferredoxin

Names: steroid,reduced ferredoxin:oxygen oxidoreductase (11-hydroxylating); R02843; Steroid,reduced ferredoxin:oxygen oxidoreductase (11-hydroxylating); steroid 11beta-monooxygenase
EC numbers: 1.14.15.4 (steroid 11beta-monooxygenase)
Source identifiers: ModelSEED rxn06262
MetaNetX MNXR135189
